Reaction: H2O + beta-L-Aspartyl-L-alanine <-> L-Alanine + L-Aspartate (SABIO-RK)

Escherichia coli: beta-aspartyl-peptidase (EC 3.4.19.5), iaaA (P37595). Source: Isoaspartyl dipeptidase activity of plant-type asparaginases (PMID 11988085).
  - beta-L-Aspartyl-L-alanine + H2O => L-Aspartate + L-Alanine; recombinant; pH 7.4, 35 °C; Vmax 0.001113 mol s^-1 g^-1, Km(beta-L-Aspartyl-L-alanine) 0.00025 M, Vmax/Km(beta-L-Aspartyl-L-alanine) 4.45 l g^-1 s^-1
Nostoc sp.: beta-aspartyl-peptidase (EC 3.4.19.5), all3922 (Q8YQB1). Source: Isoaspartyl dipeptidase activity of plant-type asparaginases (PMID 11988085).
  - H2O + beta-L-Aspartyl-L-alanine => L-Aspartate + L-Alanine; recombinant; pH 7.4, 35 °C; Vmax 0.000205 mol s^-1 g^-1, Vmax/Km(beta-L-Aspartyl-L-alanine) 0.1333 l g^-1 s^-1, Km(beta-L-Aspartyl-L-alanine) 0.00154 M
Synechocystis sp.: beta-aspartyl-peptidase (EC 3.4.19.5), sll0422 (P74383). Source: Isoaspartyl dipeptidase activity of plant-type asparaginases (PMID 11988085).
  - H2O + beta-L-Aspartyl-L-alanine => L-Aspartate + L-Alanine; recombinant; pH 7.4, 35 °C; Km(beta-L-Aspartyl-L-alanine) 0.001 M, Vmax 0.0001217 mol s^-1 g^-1, Vmax/Km(beta-L-Aspartyl-L-alanine) 0.1217 l g^-1 s^-1